MNXR176429: 23S rRNA (adenosine1067-2'-O)-methyltransferase

Reaction: S-adenosyl-L-homocysteine (MNXM1102167) + H(+) (MNXM1) + 23S-rRNA-2-O-methyladenosine1067 (MNXM728421) = S-adenosyl-L-methionine (MNXM1363767) + adenosine1067 in 23S rRNA (MNXM14392)
Mass and charge balanced.
EC numbers: 2.1.1.230 (23S rRNA (adenosine(1067)-2'-O)-methyltransferase)

The same reaction in each source database:
- ModelSEED rxn22927 (23S rRNA (adenosine1067-2'-O)-methyltransferase; 23S rRNA A1067 2'-methyltransferase; RXN-12464.c; S-adenosyl-L-methionine:23S rRNA (adenosine1067-2'-O)-methyltransferase; nosiheptide-resistance methyltransferase; thiostrepton-resistance methylase): S-Adenosyl-L-methionine + 23S-rRNA-adenosine-1067 = S-Adenosyl-homocysteine + H+ + 23S-rRNA-2-O-methyladenosine1067
